Copper
Cyprinus carpio 'jian', Comparative Toxicogenomics Database, MeSH D003300

Copper results in increased expression of mRNA:
- GPX1A, GSR, KEAP1A, MAFGA, NFE2L2, PRKCD, SOD1 (PMID 25087001)

Copper results in decreased expression of mRNA:
- CAT, GPX1A, GPX1B, KEAP1B, PRKCD, SOD1 (PMID 25562835)

Copper results in decreased activity of protein:
- AHR, GSR, SOD1 (PMID 25087001)
- CAT (PMID 25562835)

Copper results in increased activity of protein:
- CASP3 (PMID 25562835)
- CAT (PMID 25087001)

Copper results in decreased expression of protein:
- SOD1 (PMID 25562835)

Interactions in context:
- Inositol inhibits the reaction [Copper results in decreased activity of AHR protein] (PMID 25087001)
- Inositol inhibits the reaction [Copper results in increased activity of CASP3 protein] (PMID 25562835)
- [Inositol co-treated with Copper] results in increased expression of CAT mRNA (PMID 25087001)
- Inositol inhibits the reaction [Copper results in decreased activity of CAT protein] (PMID 25562835)
- Inositol inhibits the reaction [Copper results in decreased expression of GPX1A mRNA] (PMID 25562835)
- Inositol inhibits the reaction [Copper results in decreased expression of GPX1B mRNA] (PMID 25562835)
- Inositol inhibits the reaction [Copper results in increased expression of KEAP1A mRNA] (PMID 25562835)
- [Inositol co-treated with Copper] results in decreased expression of KEAP1B mRNA (PMID 25087001)
- [Inositol co-treated with Copper] results in increased expression of MTOR mRNA (PMID 25087001)
- Copper affects the localization of and results in decreased activity of NFE2L2 protein (PMID 25562835)
- Copper affects the localization of and results in increased activity of NFE2L2 protein (PMID 25087001)
- Copper promotes the reaction [NFE2L2 protein binds to SOD1 promoter] (PMID 25087001)
- Inositol inhibits the reaction [Copper affects the localization of and results in decreased activity of NFE2L2 protein] (PMID 25562835)
- Inositol promotes the reaction [Copper results in increased expression of PRKCD mRNA] (PMID 25087001)
- Inositol inhibits the reaction [Copper results in decreased activity of SOD1 protein] (PMID 25087001)
- Inositol inhibits the reaction [Copper results in decreased expression of SOD1 mRNA] (PMID 25562835)
- Inositol inhibits the reaction [Copper results in decreased expression of SOD1 protein] (PMID 25562835)
- [Inositol co-treated with Copper] results in decreased expression of SOD2 mRNA (PMID 25087001)

Effects on cell and tissue processes:
- Copper results in increased lipid oxidation, in Brain (PMID 25087001)
- Copper results in increased lipid oxidation, in Muscle, Skeletal (PMID 25562835)
- Inositol inhibits the reaction [Copper results in increased lipid oxidation], in Brain (PMID 25087001)
- Inositol inhibits the reaction [Copper results in increased lipid oxidation], in Muscle, Skeletal (PMID 25562835)
- Copper results in increased positive regulation of apoptotic DNA fragmentation, in Muscle, Skeletal (PMID 25562835)
- Inositol inhibits the reaction [Copper results in increased positive regulation of apoptotic DNA fragmentation], in Muscle, Skeletal (PMID 25562835)
- Copper results in decreased positive regulation of glutathione peroxidase activity, in Muscle, Skeletal (PMID 25562835)
- Copper results in decreased positive regulation of glutathione peroxidase activity, in Serum (PMID 25562835)
- Copper results in increased positive regulation of glutathione peroxidase activity, in Brain (PMID 25087001)
- [Inositol co-treated with Copper] results in decreased positive regulation of glutathione peroxidase activity, in Brain (PMID 25087001)
- Inositol inhibits the reaction [Copper results in decreased positive regulation of glutathione peroxidase activity], in Muscle, Skeletal (PMID 25562835)
- Inositol inhibits the reaction [Copper results in decreased positive regulation of glutathione peroxidase activity], in Serum (PMID 25562835)
- Inositol inhibits the reaction [Copper results in increased positive regulation of glutathione peroxidase activity], in Brain (PMID 25087001)
- Copper results in increased positive regulation of reactive oxygen species biosynthetic process, in Brain (PMID 25087001)
- Copper results in increased positive regulation of reactive oxygen species biosynthetic process, in Muscle, Skeletal (PMID 25562835)
- Inositol inhibits the reaction [Copper results in increased positive regulation of reactive oxygen species biosynthetic process], in Brain (PMID 25087001)
- Inositol inhibits the reaction [Copper results in increased positive regulation of reactive oxygen species biosynthetic process], in Muscle, Skeletal (PMID 25562835)
- Copper results in decreased positive regulation of superoxide dismutase activity, in Brain (PMID 25087001)
- Copper results in decreased positive regulation of superoxide dismutase activity, in Muscle, Skeletal (PMID 25562835)
- Copper results in decreased positive regulation of superoxide dismutase activity, in Serum (PMID 25562835)
- Inositol inhibits the reaction [Copper results in decreased positive regulation of superoxide dismutase activity], in Brain (PMID 25087001)
- Inositol inhibits the reaction [Copper results in decreased positive regulation of superoxide dismutase activity], in Muscle, Skeletal (PMID 25562835)
- Inositol inhibits the reaction [Copper results in decreased positive regulation of superoxide dismutase activity], in Serum (PMID 25562835)
- Copper results in increased protein oxidation, in Brain (PMID 25087001)
- Copper results in increased protein oxidation, in Muscle, Skeletal (PMID 25562835)
- Inositol inhibits the reaction [Copper results in increased protein oxidation], in Brain (PMID 25087001)
- Inositol inhibits the reaction [Copper results in increased protein oxidation], in Muscle, Skeletal (PMID 25562835)
